Osteocyte regulation of bone remodeling
The Osteocyte: An Endocrine Cell … and More. Sarah L. Dallas, et al. Endocr Rev. 2013 Oct;34(5):658-690. PMC3785641, F4

Osteocyte regulation of bone remodeling. Osteocytes express RANKL and macrophage-colony stimulating factor (M-CSF) to promote, and OPG and NO to inhibit, osteoclast formation and activity. Osteocytes also regulate bone formation via the secretion of modulators of the Wnt signaling pathway. PGE2, NO, and ATP act to activate Wnt signaling, whereas sclerostin, DKK1, and SFRP1 all inhibit Wnt signaling and subsequent osteoblast activity. Maintenance of this balance between resorption and formation by the osteocyte is essential for bone homeostasis.

Possible Homo sapiens genes, matched automatically to the figure's text: SFRP1, TNFSF11, TNFRSF11B, CSF1, DKK1
